Relations of Homo sapiens POLR3D in Comparative Toxicogenomics Database, through Pathway Commons

POLR3D is affected by Arsenic [PMID 25304211]; N(alpha)-methyl-L-tryptophan [PMID 31054353]; acrylamide [PMID 32763439]; aflatoxin B1 [PMID 27153756]; all-trans-retinoic acid [PMID 23724009, 33167477]; bisphenol A [PMID 31601247]; caffeine [PMID 35688186]; carbamazepine [PMID 24752500]; copper(II) sulfate [PMID 19549813]; cyclosporin A [PMID 20106945, 25562108, 27989131]; diclofenac [PMID 24752500]; fulvestrant [PMID 31601247]; quercetin [PMID 21632981]; sunitinib [PMID 31533062]; temozolomide [PMID 31758290].